Pathway figure: Retinoic Acid Modulates InterferonG Production by Hepatic Natural Killer T Cells via Phosphatase 2A and the Extracellular Signal-Regulated Kinase Pathway
Paper: Retinoic Acid Modulates Interferon-γ Production by Hepatic Natural Killer T Cells via Phosphatase 2A and the Extracellular Signal-Regulated Kinase Pathway. Heng-Kwei Chang, et al. J Interferon Cytokine Res. 2015 Mar 1;35(3):200-212. PMC4350144, F6

Caption: Model of modulating effect of RA on IFN-γ production by NKT cells via the PP2A-ERK pathway. The activity of MEKs (also known as MAPKKs) in the NKT cells was induced by the signaling cascade triggered via TCR and CD28, which promotes ERK phosphorylation and IFN-γ expression (solid arrow). RA increased the PP2A activity to de-phosphorylate p-ERK and, subsequently, reduced the IFN-γ expression (dot arrow).
